MNXR112384: 2-deoxy-scyllo-inosamine:S-adenosyl-L-methionine 1-oxidoreductase

Reaction: 5'-deoxyadenosine + H(+) + L-methionine + 3-amino-2,3-dideoxy-scyllo-inosose = S-adenosyl-L-methionine + 2-deoxy-scyllo-inosamine
Mass and charge balanced.
EC numbers: 1.1.-.-; 1.1.99.-; 1.1.99.38 (2-deoxy-scyllo-inosamine dehydrogenase (AdoMet-dependent))

The same reaction in each source database:
- KEGG R08893 (2-deoxy-scyllo-inosamine:S-adenosyl-L-methionine 1-oxidoreductase): 2-Deoxy-scyllo-inosamine + S-Adenosyl-L-methionine <=> 3-Amino-2,3-dideoxy-scyllo-inosose + L-Methionine + 5'-Deoxyadenosine
- MetaCyc RXN-13221: S-adenosyl-L-methionine + 2-deoxy-scyllo-inosamine => 3-amino-2,3-dideoxy-scyllo-inosose + 5'-deoxyadenosine + L-methionine + H+
- Rhea 34275: 2-deoxy-scyllo-inosamine + S-adenosyl-L-methionine = 3-amino-2,3-dideoxy-scyllo-inosose + 5'-deoxyadenosine + L-methionine + H(+)
- ModelSEED rxn15847 (2-deoxy-scyllo-inosamine:S-adenosyl-L-methionine oxidoreductase (S-adenosyl-L-methionine cleaving); 2-deoxy-scyllo-inosamine dehydrogenase (SAM-dependent); 2-deoxy-scyllo-inosamine:S-adenosyl-L-methionine 1-oxidoreductase; R08893): S-Adenosyl-L-methionine + 2-Deoxy-scyllo-inosamine = L-Methionine + H+ + 5'-Deoxyadenosine + 2-Deoxy-3-keto-scyllo-inosamine
